Text mining of the figure suggests these Homo sapiens genes: WNT2, BCL2, CYP11A1
Text mining of the figure suggests these Mus musculus genes: Wnt2, Apk, Bcl2, Hif1a, Apo, Cyp11a1

Caption: BPA action on placental growth. The arrow facing up indicates an increase, and the arrow facing down indicates a decrease, due to BPA. Bisphenol A increases the secretion of hCG and cell apoptosis, or activates the ERK signaling pathway to reduce estradiol and progesterone hormones, and also inhibits the expression of Wnt2/β-catenin. On the other hand, BPA can increase the levels of Bcl-2 and Hsp70 and reduce the level of HIF-1α to reduce apoptosis.
Paper: Oestrogenic Endocrine Disruptors in the Placenta and the Fetus. Zi-Run Tang, et al. Int J Mol Sci. 2020 Feb;21(4):1519. PMC7073155, F2
Pathway figure: BPA action on placental growth
